orotidine-5'-phosphate carboxy-lyase (UMP-forming)
KEGG reaction R00965

[Equation]
Orotidine 5'-phosphate <=> UMP + CO2

[Compounds]
  CO2 (C00011, CO2)
  UMP (C00105, C9H13N2O9P)
  Orotidine 5'-phosphate (C01103, C10H13N2O11P)

[Substrate-product pairs]
  UMP / Orotidine 5'-phosphate (RC00409)

[Pathways]
  Pyrimidine metabolism (map00240)
  Metabolic pathways (map01100)
  Biosynthesis of cofactors (map01240)

[Modules]
  De novo pyrimidine biosynthesis, glutamine (+ PRPP) => UMP (M00051)

[Enzymes]
  orotidine-5'-phosphate decarboxylase (EC 4.1.1.23)

[Orthologs]
  orotidine-5'-phosphate decarboxylase (pyrF, K01591): budding yeast URA3; E. coli pyrF
  uridine monophosphate synthetase (UMPS, K13421): human UMPS; Arabidopsis AT3G54470

[Cross-references]
  RHEA: 11599
